EC 2.2.1.4: acetoin--ribose-5-phosphate transaldolase

Other names: 1-deoxy-D-altro-heptulose-7-phosphate synthetase
Class: Transferases (EC 2.-.-.-) > Transferring aldehyde or ketonic groups (EC 2.2.-.-) > Transketolases and transaldolases (EC 2.2.1.-)
Reaction catalysed:
- aldehydo-D-ribose 5-phosphate + acetoin = 1-deoxy-D-altro-heptulose 7-phosphate + acetaldehyde
Rhea reactions: aldehydo-D-ribose 5-phosphate + acetoin = 1-deoxy-D-altro-heptulose 7-phosphate + acetaldehyde (RHEA:21504)
